Organism: Homo sapiens
Cofactors: 4 Magnesium
EC: 5.99.1.3
Copies in the complex: 2

## Function
Control of topological states of DNA by transient breakage and subsequent rejoining of DNA strands. Topoisomerase II makes double-strand breaks. Essential during mitosis and meiosis for proper segregation of daughter chromosomes. May play a role in regulating the period length of ARNTL/BMAL1 transcriptional oscillation (By similarity).

Enzyme or complex: DNA topoisomerase 2-alpha (TOP2A, UniProt P11388)